EWSR1: innate immunity interactions
Curated in InnateDB. Organism: Homo sapiens.

BMI1 interacts with EWSR1 (physical association). coimmunoprecipitation, epithelial cell, prostate gland, PMID 24457600; affinity chromatography technology, PMID 24457600
EZH2 interacts with EWSR1 (physical association). anti bait coimmunoprecipitation, epithelial cell, prostate gland, PMID 24457600; affinity chromatography technology, PMID 24457600
MRPS18B interacts with EWSR1 (physical association). two hybrid pooling approach, PMID 16189514; two hybrid, PMID 16189514
RNF2 interacts with EWSR1 (physical association). anti bait coimmunoprecipitation, epithelial cell, prostate gland, PMID 24457600; affinity chromatography technology, PMID 24457600
SUZ12 interacts with EWSR1 (physical association). anti bait coimmunoprecipitation, epithelial cell, prostate gland, PMID 24457600; affinity chromatography technology, PMID 24457600
ZNF165 interacts with EWSR1 (physical association). pull down, epithelial cell, embryonic kidney cell line, PMID 16189514; affinity chromatography technology, PMID 16189514